Pathway figure: Ratios of gene expression and metabolite concentration related to the pentose phosphate pathway in soybean roots or nodules after 24 h of the 5-mM nitrate treatment
Paper: Transcriptome and Metabolome Analyses Reveal That Nitrate Strongly Promotes Nitrogen and Carbon Metabolism in Soybean Roots, but Tends to Repress It in Nodules. Shinji Ishikawa, et al. Plants (Basel). 2018 Jun;7(2):32. PMC6027490, Figure 7

Caption: Ratios of gene expression and metabolite concentration related to the pentose phosphate pathway in soybean roots or nodules after 24 h of the 5-mM nitrate treatment. (A) Ratios of gene expression and metabolite concentration in the roots. (B) Ratios of gene expression and metabolite concentration in the nodules. The model shows the metabolic map of glycolysis in the root or nodule cells. The color of squares above enzyme name and the number under the compound abbreviation indicate the same as .
